MNXR167000: reaction in the MetaNetX namespace

Reaction: phosphocholine (MNXM229) + an N-acyl-15-methylhexadecasphing-4-enine (MNXM97012) = an N-acyl-15-methylhexadecasphing-4-enine-1-phosphocholine (MNXM97113) + H2O (WATER)
Not balanced or not checked.
Compounds:
- phosphocholine (MNXM229; chebi:295975), C5H13NO4P, charge -1, SMILES C[N+](C)(C)CCOP(=O)([O-])[O-]
- an N-acyl-15-methylhexadecasphing-4-enine (MNXM97012; chebi:70846), C18H34NO3*, charge 0, SMILES [*]C(=O)N[C@@H](CO)[C@H](O)/C=C/CCCCCCCCCC(C)C
- an N-acyl-15-methylhexadecasphing-4-enine-1-phosphocholine (MNXM97113; chebi:70775), C23H46N2O6P*, charge 0, SMILES [*]C(=O)N[C@@H](COP(=O)([O-])OCC[N+](C)(C)C)[C@H](O)/C=C/CCCCCCCCCC(C)C
- H2O (WATER; mnx:WATER), H2O, charge 0, SMILES [H]O[H]

The same reaction in each source database:
- Rhea 34739: an N-acyl-15-methylhexadecasphing-4-enine-1-phosphocholine + H2O = an N-acyl-15-methylhexadecasphing-4-enine + phosphocholine + H(+)
